# STS
Organism: Homo sapiens
Identifier: P08842
Protein name: Steryl-sulfatase

Regulation collected from pathway and interaction resources:
1. CREB1 (Cyclic AMP-responsive element-binding protein 1) activates STS [SPIKE; PMID 20864035]
2. AR (Androgen receptor) induces transcription of STS [ExTRI, HTRIdb; PMID 24914937, 20610535]
3. ESR1 (Estrogen receptor) induces transcription of STS [ExTRI, NTNU.Curated; PMID 17596930, 24914937]
4. FOXP3 (Forkhead box protein P3) regulates transcription of STS [HTRIdb; PMID 20554955]
5. STAT3 (Signal transducer and activator of transcription 3) induces transcription of STS [TRRUST, DoRothEA confidence D; PMID 21331591]
6. Small molecules without a cited paper, each acts on STS: 25074470 [CancerDrugsDB]

Intercellular roles and location: cell surface, intracellular, plasma membrane transmembrane, transmembrane